Organism: Cyanothece sp. (strain PCC 7425 / ATCC 29141)

Member: 7-cyano-7-deazaguanine synthase, gene queC (Cyan7425_5203), UniProt B8HQ99, EC 6.3.4.20
  7-carboxy-7-carbaguanine + NH4(+) + 2 ATP => 7-cyano-7-carbaguanine + 2 AMP + 2 diphosphate + 2 H(+) [RHEA:27982]
  7-carboxy-7-carbaguanine + ATP + H(+) => 7-carboxyadenylyl-7-carbaguanine + diphosphate [RHEA:85175]
  7-carboxyadenylyl-7-carbaguanine + NH4(+) => 7-amido-7-carbaguanine + AMP + 2 H(+) [RHEA:85179]
  7-amido-7-carbaguanine + ATP => 7-iminomethyladenylyl-7-carbaguanine + diphosphate [RHEA:85183]
  7-iminomethyladenylyl-7-carbaguanine => 7-cyano-7-carbaguanine + AMP + H(+) [RHEA:85187]
  Cofactors: Zn(2+)
  Function: Catalyzes the ATP-dependent conversion of 7-carboxy-7-deazaguanine (CDG) to 7-cyano-7-deazaguanine (preQ(0)).
  Evidence for the pathway: by sequence model

Pathway: 7-cyano-7-deazaguanine biosynthesis (purine metabolism) in Cyanothece sp. (strain PCC 7425 / ATCC 29141).
